One subsystem of iECDH10B_1368, a genome-scale metabolic model of Escherichia coli str. K-12 substr. DH10B: 19 reactions and 19 genes.

1. Aspartate kinase, EC 2.7.2.4
   L-Aspartate + ATP ⇌ 4-Phospho-L-aspartate + ADP  (cytosol)
   Genes: thrA [ECDH10B_0002] or metL [ECDH10B_4129] or lysC [ECDH10B_4213]

2. Aspartate-semialdehyde dehydrogenase, EC 1.2.1.11
   L-Aspartate 4-semialdehyde + Nicotinamide adenine dinucleotide phosphate + Phosphate ⇌ 4-Phospho-L-aspartate + H+ + Nicotinamide adenine dinucleotide phosphate - reduced  (cytosol)
   Genes: asd [ECDH10B_3607]

3. L-allo-threonine dehydrogenase, EC 1.1.1.381
   L-Allo-threonine + Nicotinamide adenine dinucleotide phosphate ⇌ L-2-Amino-3-oxobutanoate + H+ + Nicotinamide adenine dinucleotide phosphate - reduced  (cytosol)
   Genes: ydfG [ECDH10B_1670]

4. L-2-amino-3-oxobutanoate decarboxylation (spontaneous), EC 1.1.1.381
   L-2-Amino-3-oxobutanoate + H+ → Aminoacetone + CO2  (cytosol)
   Genes: none (spontaneous)

5. Aminopropanol dehydrogenase reversible, EC 2.3.1.37, 1.1.1.75
   Aminoacetone + H+ + Nicotinamide adenine dinucleotide - reduced ⇌ 1-Aminopropan-2-ol + Nicotinamide adenine dinucleotide  (cytosol)
   Genes: gldA [ECDH10B_4134]

6. Homoserine dehydrogenase (NADPH), EC 1.1.1.3
   L-Homoserine + Nicotinamide adenine dinucleotide phosphate ⇌ L-Aspartate 4-semialdehyde + H+ + Nicotinamide adenine dinucleotide phosphate - reduced  (cytosol)
   Genes: metL [ECDH10B_4129] or thrA [ECDH10B_0002]

7. Dihydrodipicolinate synthase
   L-Aspartate 4-semialdehyde + Pyruvate → 2,3-Dihydrodipicolinate + 2 H2O + H+  (cytosol)
   Genes: dapA [ECDH10B_2644]

8. Dihydrodipicolinate reductase (NADPH), EC 1.3.1.26
   2,3-Dihydrodipicolinate + H+ + Nicotinamide adenine dinucleotide phosphate - reduced → Nicotinamide adenine dinucleotide phosphate + 2,3,4,5-Tetrahydrodipicolinate  (cytosol)
   Genes: dapB [ECDH10B_0032]

9. Tetrahydrodipicolinate succinylase, EC 2.3.1.117
   H2O + Succinyl-CoA + 2,3,4,5-Tetrahydrodipicolinate → Coenzyme A + N-Succinyl-2-L-amino-6-oxoheptanedioate  (cytosol)
   Genes: dapD [ECDH10B_0145]

10. Succinyldiaminopimelate transaminase, EC 2.6.1.17
   2-Oxoglutarate + N-Succinyl-LL-2,6-diaminoheptanedioate ⇌ L-Glutamate + N-Succinyl-2-L-amino-6-oxoheptanedioate  (cytosol)
   Genes: argD [ECDH10B_3535]

11. Homoserine kinase, EC 2.7.1.39
   ATP + L-Homoserine → ADP + H+ + O-Phospho-L-homoserine  (cytosol)
   Genes: thrB [ECDH10B_0003]

12. Threonine synthase, EC 4.2.3.1
   H2O + O-Phospho-L-homoserine → Phosphate + L-Threonine  (cytosol)
   Genes: thrC [ECDH10B_0004]

13. Threonine aldolase, EC 4.1.2.5, 4.1.2.48
   L-Threonine → Acetaldehyde + Glycine  (cytosol)
   Genes: glyA [ECDH10B_2718] or ltaE [ECDH10B_0940]

14. Phospho-L-threonine phosphatase (periplasmic), EC 3.1.3
   H2O + L-Threonine O-3-phosphate → Phosphate + L-Threonine  (periplasm)
   Genes: aphA [ECDH10B_4244]

15. Succinyl-diaminopimelate desuccinylase, EC 3.5.1.18
   H2O + N-Succinyl-LL-2,6-diaminoheptanedioate → LL-2,6-Diaminoheptanedioate + Succinate  (cytosol)
   Genes: dapE [ECDH10B_2637]

16. Diaminopimelate epimerase, EC 5.1.1.7
   LL-2,6-Diaminoheptanedioate ⇌ Meso-2,6-Diaminoheptanedioate  (cytosol)
   Genes: dapF [ECDH10B_4001]

17. Diaminopimelate decarboxylase, EC 4.1.1.20
   Meso-2,6-Diaminoheptanedioate + H+ → CO2 + L-Lysine  (cytosol)
   Genes: lysA [ECDH10B_3010]

18. Lysine decarboxylase, EC 4.1.1.18
   H+ + L-Lysine → 1,5-Diaminopentane + CO2  (cytosol)
   Genes: ldcC [ECDH10B_0166]

19. L-allo-Threonine Aldolase
   L-Allo-threonine → Acetaldehyde + Glycine  (cytosol)
   Genes: glyA [ECDH10B_2718] or ltaE [ECDH10B_0940]

Genes: gldA, asd, lysA, dapF, thrA, metL, lysC, dapB, dapA, ydfG, thrB, ldcC, aphA, dapE, argD, dapD, glyA, ltaE, thrC

Subsystem: Threonine and Lysine Metabolism